Regulon: NorR regulon
Species: Pseudomonas entomophila L48
Database: RegPrecise 3
Biological process: Nitrosative stress response
Effector: Nitric oxide
Regulator family: Fis
Regulator locus tag: PSEEN0951
Regulog: NorR - Pseudomonadaceae
Regulator type: Transcription factor
Regulation mode: activator (repressor)
Size: 3 genes in 3 operons
Method: comparative genomics reconstruction; positions are relative to the first gene's start codon

Regulated operons:
- hmp. Sites: TGCAGTCATATGGACTCCT at -164 (score 5.2); GTTGGTCGGAATGACTATA at -145 (score 4.2); GTGTGTCCTTATGACACCG at -119 (score 4.5). Genes: hmp (PSEEN0952): Flavohemoprotein (Hemoglobin-like protein) (Flavohemoglobin) (Nitric oxide dioxygenase) (EC 1.14.12.17).
- norR. Sites: CGGTGTCATAAGGACACAC at -55 (score 4.5); TATAGTCATTCCGACCAAC at -29 (score 4.2); AGGAGTCCATATGACTGCA at -10 (score 5.2). Genes: norR (PSEEN0951): anaerobic nitric oxide reductase transcription regulator, Fis family.
- nnrS. Sites: GGAAGTCAATATGACAACA at -140 (score 5.1); CAAGGTCATTATGACAACA at -115 (score 5). Genes: nnrS (PSEEN3000): NnrS protein involved in response to NO.
